MNXR154745: Transport of L-Arginosuccinic Acid

Reaction: Argininosuccinic acid [side 1] = Argininosuccinic acid [side 2]
Mass and charge balanced. Transport between compartments.

The same reaction in each source database:
- BiGG ARGSUCte (Transport of L-Arginosuccinic Acid): N(omega)-(L-Arginino)succinate [extracellular] = N(omega)-(L-Arginino)succinate [cytosol]
- BiGG EX_argsuc_e (Exchange of L-Arginosuccinic Acid): N(omega)-(L-Arginino)succinate [model boundary] = N(omega)-(L-Arginino)succinate [extracellular]
- VMH ARGSUCte: N(omega)-(L-Arginino)succinate [cytosol] => N(omega)-(L-Arginino)succinate [extracellular]
